MGA: innate immunity interactions
Curated in InnateDB. Organism: Homo sapiens.

RNF2 (RING1B) physically associates with MGA (physical association). anti bait coimmunoprecipitation, epithelial cell, prostate gland, PMID 24457600